SBML model, repository egonw/daniela: WP5374
Converted automatically from a diagram. The converter did not recognize some arrows, so a reaction below may stand for an inhibition or another kind of link.

TGFbeta/Smad Signaling Pathway in Trabecular Meshwork. In this pathway, TGF-beta binds to TGF-beta type II receptor, inducing the activation of the TGF-beta type I receptor. This induces the phosphorilation of Smad2/3 proteins which form a complex with Smad4. The translocation of this complex to the nucleous is facilitated by TAZ protein. Once in the nucleous, it binds to SBEs (Smad Binding Elements, promoting the transcrption of TGF-beta-response genes. Under pathological conditions, this pathway is overestimulated leading to the modification of TM features and accumulation of ECM proteins in the cytoplasm.
[DataNode:-] Empty GraphId found. Replacing with: gen_dn_0 [DataNode:-] Empty GraphId found. Replacing with: gen_dn_1 [DataNode:-] Empty GraphId found. Replacing with: gen_dn_2 [DataNode:-] Empty GraphId found. Replacing with: gen_dn_3 [-:-] This database type is not implemented yet: Uniprot-SwissProt; resource: P05121 S [-:-] This database type is not implemented yet: Uniprot-SwissProt; resource: Q9GZV5 [DataNode:bff42] Unknown attribute of node. Key: org.pathvisio.DoubleLineProperty; value: Double [DataNode:de268] Unknown attribute of node. Key: org.pathvisio.DoubleLineProperty; value: Double [-:-] This database type is not implemented yet: Uniprot-SwissProt; resource: Q9GZV5 [-:-] This database type is not implemented yet: Uniprot-SwissProt; resource: P01137 [ARROW:id14328] Interaction is not connected [BINDING:id14329] Interaction is not connected [LINE:id1e336d19] Unknown attribute of node. Key: org.pathvisio.DoubleLineProperty; value: Double [TRANSCRIPTION_TRANSLATION:id1e336d19] Interaction is not connected [ARROW:idda3457ff] Interaction is not connected [ARROW:f11b5] Interaction is not connected [BINDING:cf048] Interaction is not connected [BINDING:fda4c] Interaction is not connected [MODIFICATION:e8074] Interaction is not connected [LINE:id14327] Invalid interaction type. [LINE:id14326] Interaction edge is invalid (one end is not connected). [BioPax:da0] No pubmed identifier defined for publication: title: The role of matricellular proteins in glaucoma [BioPax:cba] No pubmed identifier defined for publication: title: The role of matricellular proteins in glaucoma [BiopaxReference:cba] Publication is invalid. [BiopaxReference:da0] Publication is invalid. [Complex:a983a] Empty element is invalid [Complex:b83b9] Empty element is invalid [Complex:b6eab] Empty element is invalid

Compartments: physiologycal conditions (size 1); TGF-β response genes (size 1); default (size 1)

Species
- TGF-β: symbol species_0; in default; initial 0
- TGF-I-R: symbol species_1; in physiologycal conditions; initial 0
- TAZ: symbol species_2; in physiologycal conditions; initial 0
- Smad3 [physiologycal conditions]: symbol species_3; initial 0; UniProt P84022 SMAD3
- Smad2 [default]: symbol species_4; initial 0; UniProt Q15796 SMAD2
- Smad2 [default]: symbol species_5; initial 0; UniProt Q15796 SMAD2
- SERPINE1: symbol species_6; in TGF-β response genes; initial 0
- Smad4 [default]: symbol species_7; initial 0; UniProt Q13485 SMAD4
- Smad3 [default]: symbol species_8; initial 0; UniProt P84022 SMAD3
- df776: symbol species_9; in physiologycal conditions; initial 0
- ae149: symbol species_10; in physiologycal conditions; initial 0
- Smad2 [physiologycal conditions]: symbol species_11; initial 0; UniProt Q15796 SMAD2
- CNN2: symbol species_12; in TGF-β response genes; initial 0; UniProt P29279 CCN2
- Smad4 [default]: symbol species_13; initial 0; UniProt Q13485 SMAD4
- POSTN: symbol species_14; in TGF-β response genes; initial 0; UniProt Q15063 POSTN
- SPARC: symbol species_15; in TGF-β response genes; initial 0; UniProt P09486 SPARC
- Smad3 [default]: symbol species_16; initial 0; UniProt P84022 SMAD3
- d7a78: symbol species_17; in physiologycal conditions; initial 0
- Smad2 [default]: symbol species_18; initial 0; UniProt Q15796 SMAD2
- Smad4 [physiologycal conditions]: symbol species_19; initial 0; UniProt Q13485 SMAD4
- ECM [default]: symbol species_20; initial 0
- ECM [physiologycal conditions]: symbol species_21; initial 0
- Smad3 [default]: symbol species_22; initial 0; UniProt P84022 SMAD3
- TGF-II-R: symbol species_23; in physiologycal conditions; initial 0

Reactions
1. f0eaa (biochemical reaction): Smad3 [physiologycal conditions] => d7a78
   catalyst: TGF-I-R
2. id14327: TAZ <=> df776